Organism: Streptococcus uberis 0140J
Source: RegPrecise 3
Regulator type: RNA regulatory element
Size: 3 genes in 1 operons
Method: comparative genomics reconstruction; positions are relative to the first gene's start codon

Regulated operons:
Operon glyQ-glyS-ylaC
  Element: TAAAATGGGTTTCAG... at -366 (score 53.6)
  glyQ (SUB1436): Glycyl-tRNA synthetase alpha chain (EC 6.1.1.14)
  glyS (SUB1435): Glycyl-tRNA synthetase beta chain (EC 6.1.1.14)
  ylaC (SUB1434): hypothetical protein

Regulon: T-box(Gly) regulon
Biological process: Amino acid metabolism
Effector: Gly-tRNA
Regulator family: RF00230
Regulog: T-box(Gly) - Streptococcaceae
